SLC23A2 (Homo sapiens): relations recorded in HumanCyc
These relations were computed from reaction records, so a cited paper may support only one of the underlying steps.

SLC23A2 catalyses a step that follows the step catalysed by ATP1A1 [PMID 2430951, 2477373, 2559024, 2838329, 8798450, 8918259 and 11 more]; ATP1A2 [PMID 2430951, 2477373, 2559024, 2838329, 8798450, 8918259 and 11 more]; ATP1A3 [PMID 2430951, 2477373, 2559024, 2838329, 8798450, 8918259 and 11 more]; ATP1A4 [PMID 2430951, 2477373, 2559024, 2838329, 8798450, 8918259 and 11 more]; ATP1B1 [PMID 2430951, 2477373, 2559024, 2838329, 8798450, 8918259 and 11 more]; ATP1B2 [PMID 2430951, 2477373, 2559024, 2838329, 8798450, 8918259 and 11 more]; ATP1B3 [PMID 2430951, 2477373, 2559024, 2838329, 8798450, 8918259 and 11 more]; FXYD2 [PMID 2430951, 2477373, 2559024, 2838329, 8798450, 8918259 and 11 more]; NKAIN1; NKAIN2; NKAIN3; NKAIN4; SLC24A2; SLC24A3; SLC24A4; SLC24A5; SLC8A1; SLC8A2.
SLC23A2 catalyses a step that precedes the step catalysed by ATP1A1 [PMID 2430951, 2477373, 2559024, 2838329, 8798450, 8918259 and 11 more]; ATP1A2 [PMID 2430951, 2477373, 2559024, 2838329, 8798450, 8918259 and 11 more]; ATP1A3 [PMID 2430951, 2477373, 2559024, 2838329, 8798450, 8918259 and 11 more]; ATP1A4 [PMID 2430951, 2477373, 2559024, 2838329, 8798450, 8918259 and 11 more]; ATP1B1 [PMID 2430951, 2477373, 2559024, 2838329, 8798450, 8918259 and 11 more]; ATP1B2 [PMID 2430951, 2477373, 2559024, 2838329, 8798450, 8918259 and 11 more]; ATP1B3 [PMID 2430951, 2477373, 2559024, 2838329, 8798450, 8918259 and 11 more]; DBH [PMID 567644, 14416204]; FXYD2 [PMID 2430951, 2477373, 2559024, 2838329, 8798450, 8918259 and 11 more]; NKAIN1; NKAIN2; NKAIN3; NKAIN4; PAM; SLC24A2; SLC24A3; SLC24A4; SLC24A5 [PMID 10471399, 10556483, 10556521, 11396616, 18166528, 23010199 and 1 more]; SLC8A1; SLC8A2.
SLC23A2 controls transport of the chemical L-ascorbate [PMID 10471399, 10556483, 10556521, 11396616]; sodium(1+) [PMID 10471399, 10556483, 10556521, 11396616].